MNXR110523: carbamoyl phosphate:decarbamoylnovobiocin 3''-O-carbamoyltransferase

Reaction: descarbamoylnovobiocin + carbamoyl phosphate = novobiocin + phosphate
Mass and charge balanced.
Compounds:
- descarbamoylnovobiocin (MNXM1371091; chebi:73955), C30H34NO10, charge -1, SMILES CO[C@@H]1[C@@H](O)[C@@H](O)[C@H](OC2=CC=C3C([O-])=C(NC(=O)C4=CC(CC=C(C)C)=C(O)C=C4)C(=O)OC3=C2C)OC1(C)C
- carbamoyl phosphate (MNXM138; chebi:58228), CH2NO5P, charge -2, SMILES [H]N([H])C(=O)OP(=O)([O-])[O-]
- novobiocin (MNXM65002; chebi:71339), C31H35N2O11, charge -1, SMILES CO[C@@H]1[C@@H](OC(N)=O)[C@@H](O)[C@H](OC2=CC=C3C([O-])=C(NC(=O)C4=CC(CC=C(C)C)=C(O)C=C4)C(=O)OC3=C2C)OC1(C)C
- phosphate (MNXM9; chebi:43474), HO4P, charge -2, SMILES [H]OP(=O)([O-])[O-]
EC numbers: 2.1.3.12 (decarbamoylnovobiocin carbamoyltransferase)

The same reaction in each source database:
- KEGG R06772 (carbamoyl phosphate:decarbamoylnovobiocin 3''-O-carbamoyltransferase): Decarbamoylnovobiocin + Carbamoyl phosphate <=> Novobiocin + Orthophosphate
- MetaCyc RXN-14546: decarbamoylnovobiocin + carbamoyl phosphate => novobiocin + phosphate
- Rhea 36659: descarbamoylnovobiocin + carbamoyl phosphate = novobiocin + phosphate
- ModelSEED rxn04588 (R06772; carbamoyl phosphate:decarbamoylnovobiocin 3''-O-carbamoyltransferase): Carbamoylphosphate + Descarbamoylnovobiocin = Phosphate + Novobiocin
